Curated chemical-gene interactions, Comparative Toxicogenomics Database
Organism: Sus scrofa

The compound results in increased expression of mRNA:
- CYP1A2, CYP3A29 (PMID 24176340)
- CEBPA (PMID 11225715)

The compound results in increased expression of:
- CYP17A1, PPARG (PMID 19852296)

The compound results in decreased expression of mRNA:
- IRS1, SLC2A4 (PMID 19852296)

The compound results in decreased expression of protein:
- SLC2A4 (PMID 19852296)

Interactions in context:
- [beta-glycerophosphoric acid co-treated with Ascorbic Acid co-treated with the compound] results in increased expression of ALPL mRNA (PMID 30481989)
- bisphenol A diglycidyl ether promotes the reaction [[beta-glycerophosphoric acid co-treated with Ascorbic Acid co-treated with the compound] results in increased expression of ALPL mRNA] (PMID 30481989)
- [beta-glycerophosphoric acid co-treated with Ascorbic Acid co-treated with the compound] results in increased expression of BCL2L1 mRNA (PMID 30481989)
- [Troglitazone co-treated with beta-glycerophosphoric acid co-treated with Ascorbic Acid co-treated with the compound] results in increased expression of CASP3 mRNA (PMID 30481989)
- [beta-glycerophosphoric acid co-treated with Ascorbic Acid co-treated with the compound] results in increased expression of CEBPA mRNA (PMID 30481989)
- Troglitazone promotes the reaction [[beta-glycerophosphoric acid co-treated with Ascorbic Acid co-treated with the compound] results in increased expression of CEBPA mRNA] (PMID 30481989)
- [beta-glycerophosphoric acid co-treated with Ascorbic Acid co-treated with the compound] results in increased expression of COL1A1 mRNA (PMID 30481989)
- bisphenol A diglycidyl ether promotes the reaction [[beta-glycerophosphoric acid co-treated with Ascorbic Acid co-treated with the compound] results in increased expression of COL1A1 mRNA] (PMID 30481989)
- [beta-glycerophosphoric acid co-treated with Ascorbic Acid co-treated with the compound] results in increased expression of CTNNB1 mRNA (PMID 30481989)
- bisphenol A diglycidyl ether promotes the reaction [[beta-glycerophosphoric acid co-treated with Ascorbic Acid co-treated with the compound] results in increased expression of CTNNB1 mRNA] (PMID 30481989)
- Troglitazone promotes the reaction [[beta-glycerophosphoric acid co-treated with Ascorbic Acid co-treated with the compound] results in increased expression of CTNNB1 mRNA] (PMID 30481989)
- [beta-glycerophosphoric acid co-treated with Ascorbic Acid co-treated with the compound] results in increased expression of FABP4 mRNA (PMID 30481989)
- bisphenol A diglycidyl ether inhibits the reaction [[beta-glycerophosphoric acid co-treated with Ascorbic Acid co-treated with the compound] results in increased expression of FABP4 mRNA] (PMID 30481989)
- Troglitazone promotes the reaction [[beta-glycerophosphoric acid co-treated with Ascorbic Acid co-treated with the compound] results in increased expression of FABP4 mRNA] (PMID 30481989)
- [beta-glycerophosphoric acid co-treated with Ascorbic Acid co-treated with the compound] results in increased expression of IGF1 mRNA (PMID 30481989)
- Troglitazone promotes the reaction [[beta-glycerophosphoric acid co-treated with Ascorbic Acid co-treated with the compound] results in increased expression of IGF1 mRNA] (PMID 30481989)
- [beta-glycerophosphoric acid co-treated with Ascorbic Acid co-treated with the compound] results in increased expression of IGF1R mRNA (PMID 30481989)
- Troglitazone promotes the reaction [[beta-glycerophosphoric acid co-treated with Ascorbic Acid co-treated with the compound] results in increased expression of IGF1R mRNA] (PMID 30481989)
- [beta-glycerophosphoric acid co-treated with Ascorbic Acid co-treated with the compound] results in increased expression of PPARG mRNA (PMID 30481989)
- bisphenol A diglycidyl ether inhibits the reaction [[beta-glycerophosphoric acid co-treated with Ascorbic Acid co-treated with the compound] results in increased expression of PPARG mRNA] (PMID 30481989)
- Troglitazone promotes the reaction [[beta-glycerophosphoric acid co-treated with Ascorbic Acid co-treated with the compound] results in increased expression of PPARG mRNA] (PMID 30481989)
- [beta-glycerophosphoric acid co-treated with Ascorbic Acid co-treated with the compound] results in increased expression of RUNX2 mRNA (PMID 30481989)
- bisphenol A diglycidyl ether promotes the reaction [[beta-glycerophosphoric acid co-treated with Ascorbic Acid co-treated with the compound] results in increased expression of RUNX2 mRNA] (PMID 30481989)
- [beta-glycerophosphoric acid co-treated with Ascorbic Acid co-treated with the compound] results in increased expression of SPP1 mRNA (PMID 30481989)
- bisphenol A diglycidyl ether promotes the reaction [[beta-glycerophosphoric acid co-treated with Ascorbic Acid co-treated with the compound] results in increased expression of SPP1 mRNA] (PMID 30481989)
- Troglitazone promotes the reaction [[beta-glycerophosphoric acid co-treated with Ascorbic Acid co-treated with the compound] results in increased expression of SPP1 mRNA] (PMID 30481989)

Effects on cell and tissue processes:
- [beta-glycerophosphoric acid co-treated with Ascorbic Acid co-treated with the compound] results in increased cellular calcium ion homeostasis, in Skin, Stem Cells, Cells, Cultured (PMID 30481989)
- bisphenol A diglycidyl ether promotes the reaction [[beta-glycerophosphoric acid co-treated with Ascorbic Acid co-treated with the compound] results in increased cellular calcium ion homeostasis], in Skin, Stem Cells, Cells, Cultured (PMID 30481989)
- Troglitazone promotes the reaction [[beta-glycerophosphoric acid co-treated with Ascorbic Acid co-treated with the compound] results in increased cellular calcium ion homeostasis], in Skin, Stem Cells, Cells, Cultured (PMID 30481989)
- [beta-glycerophosphoric acid co-treated with Ascorbic Acid co-treated with the compound] results in increased fat cell differentiation, in Skin, Stem Cells, Cells, Cultured (PMID 30481989)
- [the compound co-treated with 1-Methyl-3-isobutylxanthine co-treated with INS protein] results in increased fat cell differentiation, in Cells, Cultured (PMID 25827716)
- [the compound co-treated with INS protein] results in decreased gluconeogenesis, in Hepatocytes, Cells, Cultured (PMID 3827816)
- the compound inhibits the reaction [INS protein results in increased lipid biosynthetic process], in Adipocytes, Cells, Cultured (PMID 15138377)
- [beta-glycerophosphoric acid co-treated with Ascorbic Acid co-treated with the compound] results in increased lipid droplet formation, in Skin, Stem Cells, Cells, Cultured (PMID 30481989)
- bisphenol A diglycidyl ether inhibits the reaction [[beta-glycerophosphoric acid co-treated with Ascorbic Acid co-treated with the compound] results in increased lipid droplet formation], in Skin, Stem Cells, Cells, Cultured (PMID 30481989)
- [the compound co-treated with 1-Methyl-3-isobutylxanthine co-treated with INS protein] results in increased lipid droplet formation, in Cells, Cultured (PMID 25827716)
- Troglitazone promotes the reaction [[beta-glycerophosphoric acid co-treated with Ascorbic Acid co-treated with the compound] results in increased lipid droplet formation], in Skin, Stem Cells, Cells, Cultured (PMID 30481989)
- [beta-glycerophosphoric acid co-treated with Ascorbic Acid co-treated with the compound] results in increased osteoblast differentiation, in Skin, Stem Cells, Cells, Cultured (PMID 30481989)
- the compound inhibits the reaction [lipopolysaccharide, Escherichia coli O111 B4 results in increased positive regulation of nitric oxide biosynthetic process], in Coronary Vessels (PMID 21375526)
- the compound inhibits the reaction [[lipopolysaccharide, Escherichia coli O111 B4 results in increased positive regulation of nitric oxide biosynthetic process] which results in increased abundance of Nitrites], in Coronary Vessels (PMID 21375526)
- the compound results in increased regulation of blood pressure, in Cardiovascular System (PMID 10093144)

Compound: Dexamethasone (MeSH D003907)
